# Thallium sulfate
KEGG compound C18567

Properties:
Formula: Tl2SO4
Exact mass: 505.9006
Mol weight: 504.83

Classification:
Pesticides > Pesticides > Rodenticides > Inorganic rodenticides

Cross-references:
CAS: 7446-18-6
PubChem: 124489241
ChEBI: 81836
